Pathway: peptidoglycan biosynthesis
Organism: Streptococcus pyogenes serotype M2 (strain MGAS10270)

Class: Cell wall biogenesis

Member: D-alanine--D-alanine ligase, gene ddl (MGAS10270_Spy1229), UniProt Q1JG50, EC 6.3.2.4
  2 D-alanine + ATP = D-alanyl-D-alanine + ADP + phosphate + H(+) [RHEA:11224]
  Cofactors: Mg(2+), Mn(2+)
  Location: Cytoplasm
  Evidence for the pathway: by sequence model
Member: Phospho-N-acetylmuramoyl-pentapeptide-transferase, gene mraY (MGAS10270_Spy1483), UniProt Q1JFL1, EC 2.7.8.13
  UDP-N-acetyl-alpha-D-muramoyl-L-alanyl-gamma-D-glutamyl-L-lysyl-D-alanyl-D-alanine + di-trans,octa-cis-undecaprenyl phosphate = Mur2Ac(oyl-L-Ala-gamma-D-Glu-L-Lys-D-Ala-D-Ala)-di-trans,octa-cis-undecaprenyl diphosphate + UMP [RHEA:21920]
  Cofactors: Mg(2+)
  Location: Cell membrane; Multi-pass membrane protein
  Function: Catalyzes the initial step of the lipid cycle reactions in the biosynthesis of the cell wall peptidoglycan: transfers peptidoglycan precursor phospho-MurNAc-pentapeptide from UDP-MurNAc-pentapeptide onto the lipid carrier undecaprenyl phosphate, yielding undecaprenyl-pyrophosphoryl-MurNAc-pentapeptide, known as lipid I.
  Evidence for the pathway: by sequence model
Member: UDP-N-acetylenolpyruvoylglucosamine reductase, gene murB (MGAS10270_Spy0941), UniProt Q1JGY8, EC 1.3.1.98
  UDP-N-acetyl-alpha-D-muramate + NADP(+) = UDP-N-acetyl-3-O-(1-carboxyvinyl)-alpha-D-glucosamine + NADPH + H(+) [RHEA:12248]
  Cofactors: FAD
  Location: Cytoplasm
  Evidence for the pathway: by sequence model
Member: UDP-N-acetylmuramate--L-alanine ligase, gene murC (MGAS10270_Spy0287), UniProt Q1JIH1, EC 6.3.2.8
  UDP-N-acetyl-alpha-D-muramate + L-alanine + ATP = UDP-N-acetyl-alpha-D-muramoyl-L-alanine + ADP + phosphate + H(+) [RHEA:23372]
  Location: Cytoplasm
  Function: Cell wall formation.
  Evidence for the pathway: by sequence model
Member: UDP-N-acetylmuramoylalanine--D-glutamate ligase, gene murD (MGAS10270_Spy1269), UniProt Q1JG10, EC 6.3.2.9
  UDP-N-acetyl-alpha-D-muramoyl-L-alanine + D-glutamate + ATP = UDP-N-acetyl-alpha-D-muramoyl-L-alanyl-D-glutamate + ADP + phosphate + H(+) [RHEA:16429]
  Location: Cytoplasm
  Evidence for the pathway: by sequence model
Member: UDP-N-acetylmuramoyl-L-alanyl-D-glutamate--L-lysine ligase, gene murE (MGAS10270_Spy0320), UniProt Q1JID8, EC 6.3.2.7
  UDP-N-acetyl-alpha-D-muramoyl-L-alanyl-D-glutamate + L-lysine + ATP = UDP-N-acetyl-alpha-D-muramoyl-L-alanyl-gamma-D-glutamyl-L-lysine + ADP + phosphate + H(+) [RHEA:17969]
  Location: Cytoplasm
  Function: Catalyzes the addition of L-lysine to the nucleotide precursor UDP-N-acetylmuramoyl-L-alanyl-D-glutamate (UMAG) in the biosynthesis of bacterial cell-wall peptidoglycan.
  Evidence for the pathway: by sequence model
Member: UDP-N-acetylglucosamine--N-acetylmuramyl-(pentapeptide) pyrophosphoryl-undecaprenol N-acetylglucosamine transferase, gene murG (MGAS10270_Spy1268), UniProt Q1JG11, EC 2.4.1.227
  Mur2Ac(oyl-L-Ala-gamma-D-Glu-L-Lys-D-Ala-D-Ala)-di-trans,octa-cis-undecaprenyl diphosphate + UDP-N-acetyl-alpha-D-glucosamine = beta-D-GlcNAc-(1->4)-Mur2Ac(oyl-L-Ala-gamma-D-Glu-L-Lys-D-Ala-D-Ala)-di-trans,octa-cis-undecaprenyl diphosphate + UDP + H(+) [RHEA:23192]
  Location: Cell membrane; Peripheral membrane protein; Cytoplasmic side
  Evidence for the pathway: by sequence model
Member: Glutamate racemase, gene murI (MGAS10270_Spy0298), UniProt Q1JIG0, EC 5.1.1.3
  L-glutamate = D-glutamate [RHEA:12813]
  Evidence for the pathway: by sequence model
